medrysone
Mus musculus, Comparative Toxicogenomics Database, MeSH C100283

Effects on cell and tissue processes:
- medrysone promotes the reaction [INS protein results in increased establishment of protein localization to plasma membrane], in 3T3-L1 Cells (PMID 30591588)
- medrysone promotes the reaction [[INS protein results in increased establishment of protein localization to plasma membrane] which affects the localization of SLC2A4 protein], in 3T3-L1 Cells (PMID 30591588)
